MNXR192215: senecionine,NADPH:oxygen oxidoreductase (N-oxide-forming)

Reaction: senecionine N-oxide + NADP(+) + H2O = senecionine + O2 + NADPH
Mass and charge balanced.
Compounds:
- senecionine N-oxide (MNXM1108193; chebi:52070), C18H25NO6, charge 0, SMILES C/C=C1/C[C@@H](C)[C@@](C)(O)C(=O)OCC2=CC[N+]3([O-])CC[C@@H](OC1=O)[C@@H]23
- NADP(+) (MNXM5; chebi:58349), C21H25N7O17P3, charge -3, SMILES NC(=O)C1=CC=C[N+]([C@@H]2O[C@H](COP(=O)([O-])OP(=O)([O-])OC[C@H]3O[C@@H](N4C=NC5=C4N=CN=C5N)[C@H](OP(=O)([O-])[O-])[C@@H]3O)[C@@H](O)[C@H]2O)=C1
- H2O (WATER; mnx:WATER), H2O, charge 0, SMILES [H]O[H]
- senecionine (MNXM3358; chebi:77617), C18H26NO5, charge 1, SMILES C/C=C1/C[C@@H](C)[C@@](C)(O)C(=O)OCC2=CC[NH+]3CC[C@@H](OC1=O)[C@@H]23
- O2 (MNXM735438; chebi:15379), O2, charge 0, SMILES O=O
- NADPH (MNXM738702; chebi:57783), C21H26N7O17P3, charge -4, SMILES NC(=O)C1=CN([C@@H]2O[C@H](COP(=O)([O-])OP(=O)([O-])OC[C@H]3O[C@@H](N4C=NC5=C4N=CN=C5N)[C@H](OP(=O)([O-])[O-])[C@@H]3O)[C@@H](O)[C@H]2O)C=CC1
EC numbers: 1.14.13.101 (senecionine N-oxygenase)

The same reaction in each source database:
- KEGG R07373 (senecionine,NADPH:oxygen oxidoreductase (N-oxide-forming)): Senecionine + NADPH + H+ + Oxygen <=> Senecionine N-oxide + NADP+ + H2O
- Rhea 11420: senecionine + NADPH + O2 = senecionine N-oxide + NADP(+) + H2O
- ModelSEED rxn05101 (senecionine,NADPH:oxygen oxidoreductase (N-oxide-forming); R07373; SNO; senecionine N-oxygenase; senecionine monooxygenase (N-oxide-forming)): NADPH + O2 + Senecionine = H2O + NADP + Senecionine N-oxide
